MNXR165086: UDP-3-O-acyl-N-acetylglucosamine deacetylase

Reaction: acetate (MNXM26) + UDP-3-O-[(3R)-3-hydroxydecanoyl]-alpha-D-glucosamine (MNXM819503) = UDP-3-O-[(3R)-3-hydroxydecanoyl]-N-acetyl-alpha-D-glucosamine (MNXM819504) + H2O (WATER)
Mass and charge balanced.
Compounds:
- acetate (MNXM26; chebi:30089), C2H3O2, charge -1, SMILES CC(=O)[O-]
- UDP-3-O-[(3R)-3-hydroxydecanoyl]-alpha-D-glucosamine (MNXM819503; metacycM:CPD-22406), C25H42N3O18P2, charge -1, SMILES CCCCCCC[C@@H](O)CC(=O)O[C@@H]1[C@@H]([NH3+])[C@@H](OP(=O)([O-])OP(=O)([O-])OC[C@H]2O[C@@H](N3C=CC(=O)NC3=O)[C@H](O)[C@@H]2O)O[C@H](CO)[C@H]1O
- UDP-3-O-[(3R)-3-hydroxydecanoyl]-N-acetyl-alpha-D-glucosamine (MNXM819504; metacycM:CPD-22407), C27H43N3O19P2, charge -2, SMILES CCCCCCC[C@@H](O)CC(=O)O[C@H]1[C@H](O)[C@@H](CO)O[C@H](OP(=O)([O-])OP(=O)([O-])OC[C@H]2O[C@@H](N3C=CC(=O)NC3=O)[C@H](O)[C@@H]2O)[C@@H]1NC(C)=O
- H2O (WATER; mnx:WATER), H2O, charge 0, SMILES [H]O[H]
EC numbers: 3.5.1.108 (UDP-3-O-acyl-N-acetylglucosamine deacetylase)

The same reaction in each source database:
- MetaCyc RXN-20788: UDP-3-O-[(3R)-3-hydroxydecanoyl]-N-acetyl-alpha-D-glucosamine + H2O => UDP-3-O-[(3R)-3-hydroxydecanoyl]-alpha-D-glucosamine + acetate
